MNXR135748: cardiolipin hydrolase (periplasm, n-C18:0)

Reaction: cardiolipin tetraoctadecanoyl + H2O = 1,2-dioctadecanoyl-sn-glycerol 3-phosphate + Phosphatidylglycerol dioctadecanoyl
Not balanced or not checked.
Compounds:
- cardiolipin tetraoctadecanoyl (MNXM164666; seedM:cpd15430)
- H2O (WATER; mnx:WATER), H2O, charge 0, SMILES [H]O[H]
- 1,2-dioctadecanoyl-sn-glycerol 3-phosphate (MNXM737491; seedM:cpd15526)
- Phosphatidylglycerol dioctadecanoyl (MNXM737494; seedM:cpd15540)

The same reaction in each source database:
- ModelSEED rxn08224 (cardiolipin hydrolase (periplasm, n-C18:0); CLPNH180pp; cardiolipin hydrolase (n-C18:0)): H2O + cardiolipin tetraoctadecanoyl = 1,2-dioctadecanoyl-sn-glycerol 3-phosphate + Phosphatidylglycerol dioctadecanoyl
